MNXR181461: alcohol dehydrogenase [NAD(P)+]

Reaction: NADH + 19,22-octacosadienal = octacosan-1-ol + NAD(+)
Not balanced or not checked.
Compounds:
- NADH (MNXM10; chebi:57945), C21H27N7O14P2, charge -2, SMILES NC(=O)C1=CN([C@@H]2O[C@H](COP(=O)([O-])OP(=O)([O-])OC[C@H]3O[C@@H](N4C=NC5=C4N=CN=C5N)[C@H](O)[C@@H]3O)[C@@H](O)[C@H]2O)C=CC1
- 19,22-octacosadienal (MNXM33799; metacycM:CPD-8465), C28H52O, charge 0, SMILES CCCCC/C=C/C/C=C/CCCCCCCCCCCCCCCCCC=O
- octacosan-1-ol (MNXM65274; chebi:28243), C28H58O, charge 0, SMILES CCCCCCCCCCCCCCCCCCCCCCCCCCCCO
- NAD(+) (MNXM8; chebi:57540), C21H26N7O14P2, charge -1, SMILES NC(=O)C1=CC=C[N+]([C@@H]2O[C@H](COP(=O)([O-])OP(=O)([O-])OC[C@H]3O[C@@H](N4C=NC5=C4N=CN=C5N)[C@H](O)[C@@H]3O)[C@@H](O)[C@H]2O)=C1
EC numbers: 1.1.1.71 (alcohol dehydrogenase [NAD(P)(+)])

The same reaction in each source database:
- ModelSEED rxn36132 (alcohol dehydrogenase [NAD(P)+]; ALCOHOL-DEHYDROGENASE-NADP+-RXN.c.metaexp.CPD-7872_CPD-8465_NAD_NADH; alcohol dehydrogenase [NAD(P)]; alcohol:NAD(P)+ oxidoreductase; aldehyde reductase (NADPH/NADH); retinal reductase): NAD + Octacosanol = NADH + 5 H+ + 19,22-octacosadienal
